Ortholog: archaeal flagellar protein FlaI
KEGG ortholog K07332
Symbol: flaI

## Pathways
Two-component system (map02020)

## Functional classification
KEGG Orthology (KO) > Brite Hierarchies > Protein families: signaling and cellular processes > Secretion system
KEGG Orthology (KO) > Brite Hierarchies > Protein families: signaling and cellular processes > Bacterial motility proteins
Secretion system > Type II secretion system > Archaeal flagellar protein
Bacterial motility proteins > Flagellar system > Archaeal flagellar assembly proteins

## Cross-references
COG: COG0630
